Left side:
- tricarballylate: CHEBI:62517; formula C6H5O6, charge -3; SMILES O=C([O-])CC(CC(=O)[O-])C(=O)[O-]
- FAD [FAD(3−)]: CHEBI:57692; formula C27H30N9O15P2, charge -3; SMILES Cc1cc2nc3c(=O)[n-]c(=O)nc-3n(C[C@H](O)[C@H](O)[C@H](O)COP(=O)([O-])OP(=O)([O-])OC[C@H]3O[C@@H](n4cnc5c(N)ncnc54)[C@H](O)[C@@H]3O)c2cc1C
- H(+) [hydron]: CHEBI:15378; formula H, charge 1; SMILES [H+]
Right side:
- cis-aconitate [cis-aconitate(3−)]: CHEBI:16383; formula C6H3O6, charge -3; SMILES O=C([O-])/C=C(/CC(=O)[O-])C(=O)[O-]
- FADH2 [FADH2(2−)]: CHEBI:58307; formula C27H33N9O15P2, charge -2; SMILES Cc1cc2c(cc1C)N(C[C@H](O)[C@H](O)[C@H](O)COP(=O)([O-])OP(=O)([O-])OC[C@H]1O[C@@H](n3cnc4c(N)ncnc43)[C@H](O)[C@@H]1O)c1[nH]c(=O)[nH]c(=O)c1N2
Reaction SMILES (left to right): O=C([O-])CC(CC(=O)[O-])C(=O)[O-].CC1=CC2=C(C=C1C)N(C[C@H](O)[C@H](O)[C@H](O)COP(=O)([O-])OP(=O)([O-])OC[C@H]1O[C@@H](N3C=NC4=C3N=CN=C4N)[C@H](O)[C@@H]1O)C1=NC(=O)[N-]C(=O)C1=N2.[H+]>>O=C([O-])/C=C(/CC(=O)[O-])C(=O)[O-].CC1=CC2=C(C=C1C)N(C[C@H](O)[C@H](O)[C@H](O)COP(=O)([O-])OP(=O)([O-])OC[C@H]1O[C@@H](N3C=NC4=C3N=CN=C4N)[C@H](O)[C@@H]1O)C1=C(N2)C(=O)NC(=O)N1
Status: approved, chemically balanced.

Enzymes curated in Swiss-Prot (2 proteins, 2 organisms):
- Salmonella typhimurium (strain LT2 / SGSC1412 / ATCC 700720): tcuA, Tricarballylate dehydrogenase (Q8ZQX3; experimental; PMID:16855237, PMID:17630784)
- Acinetobacter baylyi (strain ATCC 33305 / BD413 / ADP1): tcuA, Tricarballylate dehydrogenase (Q6FC20; curator inference; PMID:38289138)

Literature: PMID:17630784, PMID:16855237

These participants make up RHEA:86635: tricarballylate + FAD + H(+) = cis-aconitate + FADH2
Cross-references: MetaCyc RXN-20071
